A drug

Properties:
  Formula: C21H27N5O7S. 3H2O
  Exact mass: 547.1948
  Mol weight: 547.58

Efficacy:
  Antibacterial, Cell wall biosynthesis inhibitor

Targets:
  penicillin binding protein

Pathways of the targets:
  Peptidoglycan biosynthesis (ko00550)

Interactions:
  Drug interaction

Class:
  Antibacterial
  DG01710  beta-Lactam antibiotic
  DG01713  Penicillin skeleton group
  DG01480  Penicillin
  DG01780  Extended spectrum penicillin

Name of this drug: Aspoxicillin hydrate (JP18)
KEGG drug D02504
Also called: ASPC; Doyle (TN)

Classification:
  Anatomical Therapeutic Chemical (ATC) classification > J ANTIINFECTIVES FOR SYSTEMIC USE > J01 ANTIBACTERIALS FOR SYSTEMIC USE > J01C BETA-LACTAM ANTIBACTERIALS, PENICILLINS > J01CA Penicillins with extended spectrum > J01CA19 Aspoxicillin
  Drug groups > Antibacterial > DG01710  beta-Lactam antibiotic > DG01713  Penicillin skeleton group > DG01480  Penicillin > DG00533  Aspoxicillin
  Drug groups > Antibacterial > DG01780  Extended spectrum penicillin > DG00533  Aspoxicillin
  Antimicrobials > Antibacterials > Cell wall biosynthesis inhibitor, beta-lactam > Extended spectrum penicillin
  Drugs listed in the Japanese Pharmacopoeia > Chemicals

Comment:
  ATC code: J01CA19
  Chemical structure group: DG00533

Cross-references:
  PubChem: 17396678
  LigandBox: D02504
